Vernolic acid (cpd05280) in ModelSEED biochemistry

formula C18H31O3, charge -1, mass 295.0; SMILES CCCCC[C@@H]1O[C@@H]1C/C=C\CCCCCCCC(=O)[O-]; InChIKey CCPPLLJZDQAOHD-BEBBCNLGSA-M

Synonyms: (+/-)12(13)-EpOME; (+/-)vernolate; (-)-vernolate; (12R,13S)-(9Z)-12,13-Epoxyoctadecenoic acid; (12R,13S)-vernolate; (9Z)-(12R,13S)-12,13-epoxyoctadecenoate; (9Z)-(12R,13S)-12,13-epoxyoctadecenoic acid(9Z)-(12S,13R)-12,13-epoxyoctadecenoic acid; (9Z)-(12S,13R)-12,13-Epoxyoctadecenoic acid

KEGG C08368, C14826; MetaCyc CPD-10320, CPD-14397, Vernolates; ChEBI 84026

Formed in:
- Linoleate + cumene hydroperoxide => Vernolic acid + 1-hydroxycumene (rxn22040, EC 1.11.-.-)
- O2 + H+ + Linoleate + NADH-P-OR-NOP <=> H2O + Vernolic acid + NAD-P-OR-NOP (rxn25774, EC 1.14.13.-)
- NADH + O2 + H+ + Linoleate => H2O + NAD + Vernolic acid (rxn37426, EC 1.14.13.-)
- NADPH + O2 + H+ + Linoleate => H2O + NADP + Vernolic acid (rxn37427, EC 1.14.13.-)
- Linoleate + 9(S)-HPOT => Vernolic acid + 9(S)-HOT (rxn43028)
- O2 + Linoleate + Reduced flavin <=> H2O + H+ + Vernolic acid + Flavin (rxn59517)
Consumed in:
- 2 NADPH + O2 + Vernolic acid => H2O + 2 NADP + 9,10-12,13-Diepoxyoctadecanoate (rxn22452)
- H2O + Vernolic acid <=> 12,13-DHOA (rxn39788)
- O2 + Vernolic acid + Reduced flavin <=> H2O + H+ + 9,10-12,13-Diepoxyoctadecanoate + Flavin (rxn47392)
- O2 + Vernolic acid + reduced [NADPH--hemoprotein reductase] <=> H2O + H+ + 18-hydroxy-12,13-epoxy-(9Z)-octadecenoate + oxidized [NADPH--hemoprotein reductase] (rxn53529)